# D-myo-Inositol 1,2-cyclic phosphate
KEGG compound C04299
Also called: 1D-myo-Inositol 1,2-cyclic phosphate

## Properties
Formula: C6H11O8P
Exact mass: 242.0192
Mol weight: 242.12

## Reactions
D-myo-Inositol 1,2-cyclic phosphate + H2O <=> Inositol 1-phosphate (R03333, EC 3.1.4.43)
1-Phosphatidyl-D-myo-inositol <=> D-myo-Inositol 1,2-cyclic phosphate + 1,2-Diacyl-sn-glycerol (R03364, EC 4.6.1.13)

## Cross-references
CAS: 43119-57-9
PubChem: 6958
ChEBI: 18426
J-GLOBAL: J790.754K
